SELL (Homo sapiens): relations recorded in Comparative Toxicogenomics Database
This database curates links between chemicals and genes. Its gene-to-gene pairs are inferred by rule, often only because both genes are linked to the same chemical, so the cited papers may not show a direct effect.

SELL has its state changed by CYP1A2 [PMID 1302044, 9762784, 31132250]; CYP2E1 [PMID 1302044, 9762784]; P2RX7 [PMID 11003599]; TNF.
SELL is affected by (S)-ropivacaine [PMID 9336308]; 17beta-estradiol [PMID 19619570]; 2,3,7,8-tetrachlorodibenzodioxine [PMID 19619570, 19901195, 26290441, 27562557]; 5-aza-2'-deoxycytidine [PMID 19194470]; ATP; CGP 52608 [PMID 28238834]; Calcimycin [PMID 18776917, 21331654]; Flavonoids analog [PMID 15465739]; Fulvic acid [PMID 21331654]; N(alpha)-methyl-L-tryptophan [PMID 31054353]; Platelet Activating Factor [PMID 9762784]; Quinupristin-dalfopristin [PMID 16297520]; Resveratrol [PMID 18776917, 23452621]; aceclofenac [PMID 12147693]; acetylsalicylic acid [PMID 12147693]; afimoxifene [PMID 19901195]; aflatoxin B1 [PMID 27153756]; all-trans-retinoic acid [PMID 15498508, 33167477]; benzo[a]pyrene [PMID 21569818, 27901495, 30453624]; bisphenol A [PMID 32080224]; citrate salt [PMID 8595612]; curcumin [PMID 23452621]; cyclosporin A [PMID 20106945]; diclofenac [PMID 12147693]; dioxygen [PMID 23452621].
SELL is affected by erythromycin A [PMID 16297520]; ethyl methanesulfonate [PMID 23649840]; ethylenediaminetetraacetic acid [PMID 8595612]; flufenamic acid [PMID 12147693]; flurbiprofen [PMID 12147693]; formaldehyde [PMID 23649840]; genistein [PMID 23452621]; griseofulvin [PMID 11367519]; heparin [PMID 8595612, 8993250]; iloprost [PMID 16363279]; indometacin [PMID 11980903, 12147693]; isoprenaline [PMID 9762784]; ketoprofen [PMID 12147693]; lidocaine [PMID 9336308]; lipopolysaccharide [PMID 12734376, 18639531]; meclofenamic acid [PMID 12147693]; mefenamic acid [PMID 12147693]; meloxicam [PMID 12147693]; methotrexate [PMID 17400583, 24449571]; methyl methanesulfonate [PMID 23649840]; nabumetone [PMID 12147693]; nickel atom [PMID 25583101]; nimesulide [PMID 12147693]; ozone [PMID 16330353, 23033980]; paracetamol [PMID 29067470].
SELL is affected by phenylbutazone [PMID 12147693]; phorbol 13-acetate 12-myristate [PMID 21331654]; piroxicam [PMID 12147693]; polyphenol [PMID 15465739]; quercetin [PMID 16389571]; sodium arsenite [PMID 29301061]; tamibarotene [PMID 15498508]; thalidomide [PMID 16344495]; theophylline [PMID 9762784]; triclosan [PMID 30510588]; valproic acid [PMID 29154799]; zoledronic acid [PMID 24714768].
SELL is in a complex with RORA.